# Cytokinetic bridge;Cytosol;Nucleoplasm
Organism: Homo sapiens
Source: HPA subcellular, additional location

Members (2):
- DOK3, TSPAN31